Syngr1 (MGI:MGI:1328323)
Organism: Mus musculus
Type: Gene Ontology causal activity model

Annotated activities:
- Syngr1 acts causally upstream of or within cellular response to leukemia inhibitory factor [expression pattern: PMID 20439489]
- Syngr1 acts causally upstream of or within protein targeting [sequence orthology: PMID 12928441]
Other statements:
- Syngr1 (located in synaptic vesicle) [sequence orthology: PMID 12928441]